Pathway figure: Effect of oxygen deprivation and/or nutrient deprivation on fatty acid (FA) metabolism in cancer cells
Paper: Lipid metabolism in cancer cells under metabolic stress. Rimsha Munir, et al. Br J Cancer. 2019 Jun 11;120(12):1090-1098. PMC6738079, Fig. 2

Caption: Effect of oxygen deprivation and/or nutrient deprivation on fatty acid (FA) metabolism in cancer cells. a Cancer cells with a sufficient supply of nutrients and oxygen mainly use glucose-derived acetyl-CoA for de novo FA synthesis to support rapid cell proliferation. They can also acquire FAs from the environment. b Different types of hypoxic cancer cells differentially regulate FA synthesis depending on various environmental factors—particularly, nutrient availability. Hypoxia inhibits the entry of glucose-derived pyruvate into the TCA cycle. Hence, cells either switch to alternative carbon sources (i.e. glutamine or acetate) for FA synthesis or increase their FA uptake. FA desaturation is impaired by oxygen deprivation; therefore, the uptake of unsaturated FAs is particularly enhanced. FAs are rapidly incorporated into cellular triglycerides (TGs) that enhance TG and lipid droplet (LD) accumulation. c Under nutrient and lipid restriction cancer cells mainly rely on endogenous FAs and desaturation. d When hypoxia is induced in combination with nutrient and lipid deprivation, cells cannot acquire FAs from the environment. Hence, they switch back to de novo FA synthesis, but fully depend on glutamine or acetate as an alternative substrate. Parts (b), (c) and (d) are drawn in comparison to the normoxic state depicted in (a). The line thickness represents the level of flux through the pathway. Dashed lines indicate biosynthetic pathways that are inactive due to lack of substrates or cofactors. The colours of the pathway boxes in (b), (c) and (d) represent upregulation (green), downregulation (grey) or differential regulation (green/grey) of the corresponding pathway in comparison to the normoxic state (with sufficient nutrient supply) in (a)
